NELF complex (NELF complex [nucleoplasm])
Signalling relations curated in SPIKE. Organism: Homo sapiens.
Generated from Reactome NELF_complex__nucleoplasm_1

- Complex with members: NELFA, NELFB, NELFE, NELFCD